Organism: Homo sapiens
Category: Drug Action

Reactions
1. Transport: Chloride ion [Cytosol] => Chloride ion [Extracellular Space]; transporter: Chloride intracellular channel protein 2 (CLIC2)
2. Adenosine triphosphate [Cytoplasm] + Water [Cytoplasm] + Hydrogen Ion [Cytoplasm] + Potassium [Extracellular Space] => Adenosine diphosphate [Cytoplasm] + Phosphate [Cytoplasm] + Hydrogen Ion [Extracellular Space] + Potassium [Cytoplasm]; enzyme: H(+)/K(+) ATPase subunit (ATP4B, ATP4A) in Cell Membrane; EC 3.6.3.10
3. Roxatidine acetate => Histamine H2 receptor (HRH2); spontaneous
4. Carbon dioxide + Water => Hydrogen Ion + Hydrogen carbonate; enzyme: Carbonic anhydrase 1 (CA1); EC 4.2.1.1; in Cytoplasm
5. Transport: Hydrogen carbonate [Cytoplasm] => Hydrogen carbonate

Regulation
Activation (+): Histamine H2 receptor (HRH2) [Cell Membrane]; Histamine Activation of Histamine H2 Receptor; Histamine [Cell Membrane]
Activation (+): Gastrin Activation of Gastrin/cholecystokinin type B receptor; Gastrin/cholecystokinin type B receptor (CCKBR) [Cell Membrane]; Gastrin (GAST) [Cell Membrane]
Activation (+): H(+)/K(+) ATPase subunit (ATP4B, ATP4A); G-Protein Signaling Cascade; Gastrin/cholecystokinin type B receptor (CCKBR)
Inhibition (-): Somatostatin receptor type 4 (SSTR4); Somatostatin inhibition of Somatostatin receptor type 4; Somatostatin (SST)
Activation (+): Muscarinic acetylcholine receptor M3 (CHRM3); Acetylcholine; Acetylcholine activation of Muscarinic acetylcholine receptor M3

Linked pathways
Histamine Activation of Histamine H2 Receptor; Gastrin Activation of Gastrin/cholecystokinin type B receptor; Somatostatin inhibition of Somatostatin receptor type 4; Acetylcholine activation of Muscarinic acetylcholine receptor M3; G-Protein Signaling Cascade (SMP0000751) via H(+)/K(+) ATPase subunit, Muscarinic acetylcholine receptor M3, Histamine H2 receptor

Proteins
Potassium-transporting ATPase subunit beta (ATP4B, P51164); Potassium-transporting ATPase alpha chain 1 (ATP4A, P20648); Chloride intracellular channel protein 2 (CLIC2, O15247); Somatostatin receptor type 4 (SSTR4, P31391); Gastrin (GAST, P01350); Muscarinic acetylcholine receptor M3 (CHRM3, P20309); Histamine H2 receptor (HRH2, P25021); Gastrin/cholecystokinin type B receptor (CCKBR, P32239); Somatostatin (SST, P61278); Carbonic anhydrase 1 (CA1, P00915)

Metabolites
Acetylcholine; Adenosine diphosphate; Adenosine triphosphate; Carbon dioxide; Chloride ion; Histamine; Hydrogen Ion; Hydrogen carbonate; Phosphate; Potassium; Roxatidine acetate; Water

Summary
Roxatidine acetate is an anti-ulcer agent, that works through antagonizing the histamine H2 receptor. It is used to reduce abdominal pain, heartburn, acid indigestion and acid reflux. The pathway begins in the stomach, where roxatidine acetate inhibits the histamine H2 receptor on the surface of the parietal cell. Now in the gastric endothelial cell, potassium-transporting ATPase units are inhibited by G-Protein signalling cascade through somatostatin receptor type 4, which is activated by somatostatin. At the same time, potassium-transporting ATPase is activated by the G-protein signalling cascade, through histamine H2 receptor which is inhibited by ranitidine, gastrin/cholecystokinin type B receptor, and muscarinic acetylcholine receptor M3 which are activated by histamine, gastrin and acetylcholine, respectively. The potassium transporting ATPase also converts water and ATP to a phosphate molecule and ADP. Alongside the transporters, potassium is brought into the cell. Carbonic anhydrase 1 uses water and carbon dioxide to create hydrogen carbonate and a hydrogen ion, which are both transported out of the endothelial cell, into the gastric lumen. A chloride ion is transported into the gastric endothelial cell through a chloride anion exchanger and is transported out of the cell through a chloride intracellular channel protein 2, back into the gastric lumen.

References
PMID 7912279, PMID 1714721, PMID 7755641, PMID 10371214, PMID 9339381, PMID 22814392, PMID 17945253, PMID 3104879, PMID 2121614, PMID 15489334, PMID 1656976, PMID 15057823

Pathway: Roxatidine Acetate Action Pathway (SMP0000734, PW000711)